MNXR182510: 3.6.3.1-RXN.ce.maizeexp.ALL-TRANS-HEPTAPRENYL-DIPHOSPHATE_ALL-TRANS-HEPTAPRENYL-DIPHOSPHATE

Reaction: H(+) [side 1] + ADP [side 1] + all-trans-heptaprenyl diphosphate [side 2] + phosphate [side 1] = ATP [side 1] + all-trans-heptaprenyl diphosphate [side 1] + H2O [side 1]
Mass and charge balanced. Transport between compartments.
Compounds:
- H(+) (MNXM1; mnx:PROTON), H, charge 1, SMILES [H+]
- ADP (MNXM40333; chebi:456216), C10H12N5O10P2, charge -3, SMILES NC1=NC=NC2=C1N=CN2[C@@H]1O[C@H](COP(=O)([O-])OP(=O)([O-])[O-])[C@@H](O)[C@H]1O
- all-trans-heptaprenyl diphosphate (MNXM731634; chebi:58206), C35H57O7P2, charge -3, SMILES CC(C)=CCC/C(C)=C/CC/C(C)=C/CC/C(C)=C/CC/C(C)=C/CC/C(C)=C/CC/C(C)=C/COP(=O)([O-])OP(=O)([O-])[O-]
- phosphate (MNXM9; chebi:43474), HO4P, charge -2, SMILES [H]OP(=O)([O-])[O-]
- ATP (MNXM3; chebi:30616), C10H12N5O13P3, charge -4, SMILES NC1=NC=NC2=C1N=CN2[C@@H]1O[C@H](COP(=O)([O-])OP(=O)([O-])OP(=O)([O-])[O-])[C@@H](O)[C@H]1O
- H2O (WATER; mnx:WATER), H2O, charge 0, SMILES [H]O[H]
EC numbers: 3.6.3.1 (Transferred entry: 7.6.2.1)

The same reaction in each source database:
- ModelSEED rxn37982 (3.6.3.1-RXN.ce.maizeexp.ALL-TRANS-HEPTAPRENYL-DIPHOSPHATE_ALL-TRANS-HEPTAPRENYL-DIPHOSPHATE): H2O [inside] + ATP [inside] + all-trans-Heptaprenyl diphosphate [inside] = ADP [inside] + Phosphate [inside] + H+ [inside] + all-trans-Heptaprenyl diphosphate [outside]
